Tyrosinemia Type 3 (TYRO3) (SMP0000370, PW000121)

Organism: Homo sapiens
Category: Metabolite Pathway / Disease

Description
Tyrosinemia type 3, one of the three types of tyrosinemia, is a rare disorder with only a few reported cases. Tyrosinemia type 3 results from a defect in the HPD gene which codes for 4-hydroxyphenylpyruvate dioxygenase. 4-Hydroxyphenylpyruvate dioxygenase plays a role in the catabolism of tyrosine by catalyzing the conversion of 4-hydroxyphenylpyruvate to homogentisate. A defect in this enzyme causes tyrosine and phenylalanine to accumulate in the blood resulting in increased excretion of tyrosine in the urine. Tyrosinemia type 3 symptoms include: seizures, mental retardation and intermittent ataxia (occasional loss of balance and coordination).

Reactions and transport
1. L-Phenylalanine + Oxoglutaric acid <=> Phenylpyruvic acid + L-Glutamic acid; catalysed by Tyrosine aminotransferase (TAT), Aspartate aminotransferase, cytoplasmic (GOT1); in Cytoplasm
2. L-Phenylalanine + tRNA(Phe) + Adenosine triphosphate => Adenosine monophosphate + L-Phenylalanyl-tRNA(Phe) + Pyrophosphate; catalysed by Phenylalanine--tRNA ligase (FARSB, FARSA); EC 6.1.1.20; in Cytoplasm
3. Water + Oxygen + L-Phenylalanine => Phenylpyruvic acid + Hydrogen peroxide + Ammonia; catalysed by L-amino-acid oxidase (IL4I1); EC 1.4.3.2; in Lysosome
4. L-Phenylalanine + Oxygen + L-erythro-tetrahydrobiopterin => L-Tyrosine + 4a-Hydroxytetrahydrobiopterin; catalysed by Phenylalanine-4-hydroxylase (PAH); EC 1.14.16.1; in Cytoplasm
5. Oxoglutaric acid + L-Tyrosine <=> L-Glutamic acid + 4-Hydroxyphenylpyruvic acid; catalysed by Tyrosine aminotransferase (TAT); EC 2.6.1.5; in Cytoplasm
6. Oxygen + 4-Hydroxyphenylpyruvic acid => Homogentisic acid + Carbon dioxide; catalysed by 4-hydroxyphenylpyruvate dioxygenase (HPD); EC 1.13.11.27; in Cytoplasm
7. Oxygen + Homogentisic acid => Maleylacetoacetic acid; catalysed by Homogentisate 1,2-dioxygenase (HGD); EC 1.13.11.5; in Cytoplasm
8. Maleylacetoacetic acid => 4-Fumarylacetoacetic acid; catalysed by Maleylacetoacetate isomerase (GSTZ1); in Cytoplasm
9. Water + 4-Fumarylacetoacetic acid => Acetoacetic acid + Fumaric acid; catalysed by Fumarylacetoacetase (FAH); EC 3.7.1.2; in Cytoplasm
10. Adenosine triphosphate + tRNA(Tyr) + L-Tyrosine => Adenosine monophosphate + L-Tyrosyl-tRNA(Tyr) + Pyrophosphate; catalysed by Tyrosine--tRNA ligase, cytoplasmic (YARS1); EC 6.1.1.1; in Cytoplasm
11. Water + Oxygen + L-Tyrosine => 4-Hydroxyphenylpyruvic acid + Hydrogen peroxide + Ammonia; catalysed by L-amino-acid oxidase (IL4I1); EC 1.4.3.2; in Lysosome

Linked pathways
Citric Acid Cycle (SMP0000057) via Acetoacetic acid, Fumaric acid; Tyrosine Metabolism (SMP0000006) via L-Tyrosine; Catecholamine Biosynthesis (SMP0000012) via L-Tyrosine

Proteins
Phenylalanine--tRNA ligase alpha subunit (FARSA, Q9Y285); L-amino-acid oxidase (IL4I1, Q96RQ9); Aspartate aminotransferase, cytoplasmic (GOT1, P17174); Phenylalanine-4-hydroxylase (PAH, P00439); Tyrosine aminotransferase (TAT, P17735); Phenylalanine--tRNA ligase beta subunit (FARSB, Q9NSD9); Homogentisate 1,2-dioxygenase (HGD, Q93099); 4-hydroxyphenylpyruvate dioxygenase (HPD, P32754); Fumarylacetoacetase (FAH, P16930); Tyrosine--tRNA ligase, cytoplasmic (YARS1, P54577); Maleylacetoacetate isomerase (GSTZ1, O43708)

Metabolites
4-Fumarylacetoacetic acid; 4-Hydroxyphenylpyruvic acid; 4a-Hydroxytetrahydrobiopterin; Acetoacetic acid; Adenosine monophosphate; Adenosine triphosphate; Ammonia; Carbon dioxide; Fumaric acid; Homogentisic acid; Hydrogen peroxide; L-Glutamic acid; L-Phenylalanine; L-Tyrosine; L-erythro-tetrahydrobiopterin; Maleylacetoacetic acid; Oxoglutaric acid; Oxygen; Phenylpyruvic acid; Pyrophosphate; Water

References
PMID 9343288, PMID 11916315, PMID 6828337, PMID 9590008, PMID 1974457, PMID 14702039, PMID 15164054, PMID 12031486, PMID 16029492